MNXR105380: 3-Methoxy-4-hydroxyphenylacetaldehyde:NADP+ oxidoreductase Tyrosine metabolism

Reaction: 2 H(+) + homovanillate + NADPH = (4-hydroxy-3-methoxyphenyl)acetaldehyde + NADP(+) + H2O
Mass and charge balanced.
Compounds:
- H(+) (MNXM1; mnx:PROTON), H, charge 1, SMILES [H+]
- homovanillate (MNXM3287; chebi:133744), C9H9O4, charge -1, SMILES COC1=CC(CC(=O)[O-])=CC=C1O
- NADPH (MNXM738702; chebi:57783), C21H26N7O17P3, charge -4, SMILES NC(=O)C1=CN([C@@H]2O[C@H](COP(=O)([O-])OP(=O)([O-])OC[C@H]3O[C@@H](N4C=NC5=C4N=CN=C5N)[C@H](OP(=O)([O-])[O-])[C@@H]3O)[C@@H](O)[C@H]2O)C=CC1
- (4-hydroxy-3-methoxyphenyl)acetaldehyde (MNXM4183; chebi:28111), C9H10O3, charge 0, SMILES COC1=CC(CC=O)=CC=C1O
- NADP(+) (MNXM5; chebi:58349), C21H25N7O17P3, charge -3, SMILES NC(=O)C1=CC=C[N+]([C@@H]2O[C@H](COP(=O)([O-])OP(=O)([O-])OC[C@H]3O[C@@H](N4C=NC5=C4N=CN=C5N)[C@H](OP(=O)([O-])[O-])[C@@H]3O)[C@@H](O)[C@H]2O)=C1
- H2O (WATER; mnx:WATER), H2O, charge 0, SMILES [H]O[H]
EC numbers: 1.2.1.5 (aldehyde dehydrogenase [NAD(P)(+)])

The same reaction in each source database:
- BiGG r0755 (3-Methoxy-4-hydroxyphenylacetaldehyde:NADP+ oxidoreductase Tyrosine metabolism): 2 H+ + Nicotinamide adenine dinucleotide phosphate - reduced + Homovanillate = H2O H2O + Nicotinamide adenine dinucleotide phosphate + 3-Methoxy-4-hydroxyphenylacetaldehyde
- KEGG R04889 (3-methoxy-4-hydroxyphenylacetaldehyde:NADP+ oxidoreductase): 3-Methoxy-4-hydroxyphenylacetaldehyde + NADP+ + H2O <=> Homovanillate + NADPH + H+
- ModelSEED rxn03341 (3-Methoxy-4-hydroxyphenylacetaldehyde:NADP+ oxidoreductase; R04889): H2O + NADP + 3-Methoxy-4-hydroxyphenylacetaldehyde = NADPH + 2 H+ + Homovanillate
- VMH r0755: Water + Nicotinamide adenine dinucleotide phosphate + (4-hydroxy-3-methoxyphenyl)acetaldehyde => 2 h + Nicotinamide adenine dinucleotide phosphate - reduced + Homovanillate
